Organism: Geobacillus kaustophilus HTA426
Source: RegPrecise 3
Regulator type: RNA regulatory element
Size: 1 genes in 1 operons
Method: comparative genomics reconstruction; positions are relative to the first gene's start codon

Regulated operons:
- alaS. Element: ACATAACGCGATGAC... at -272 (score 94.7). Genes: alaS (GK2556): Alanyl-tRNA synthetase (EC 6.1.1.7).

Regulon: T-box(Ala) regulon
Biological process: Amino acid metabolism
Effector: Ala-tRNA
Regulator family: RF00230
Regulog: T-box(Ala) - Bacillales
